Reaction: ATP + SpoIIAA <-> ADP + SpoIIAA-phosphorylated (SABIO-RK)

Bacillus subtilis: non-specific serine/threonine protein kinase (EC 2.7.11.1), spoIIAB (P10728). Source: The kinase activity of the antisigma factor SpoIIAB is required for activation as well as inhibition of transcription factor sigmaF during sporulation in Bacillus subtilis (PMID 9826499).
  - SpoIIAA + ATP => SpoIIAA-phosphorylated + ADP; rate law Michaelis-Menten; recombinant; pH 7.5, 21 °C; concentration(SpoIIAA) 6.25e-08 to 2e-06 M, Km(SpoIIAA) 5.21e-09 M, concentration(ATP) 0.001 M, concentration(unknown compound) 2.5e-08 M, kcat 0.0054 s^-1
  - ATP + SpoIIAA => SpoIIAA-phosphorylated + ADP